Organism: Homo sapiens
Source: HPA subcellular, additional location

Members (21):
ALKBH6, ARMC5, C11orf96, FBXO28, LASP1, LIMS1, LIMS3, LIMS4, LMLN, NOB1, PLEC, PPFIA1, PRAG1, PWWP2A, RALA, SENP1, SNX32, TLE2, TMEM139, TMEM53, USP40

Category: Focal adhesion sites